Organism: Oryza sativa

Steps in order:

Step 1. Homoserine O-acetyltransferase
Homoserine is converted to O-acetyl-L-homoserine by enzymatic activity of homoserine O-acetyltransferase.
O-acetyl-L-homoserine and hydrogen sulfide are combined to form L-homocysteine by enzymatic activity of an unknown gene product.
Inputs: homoserine + Ac-CoA
Outputs: O-acetyl-L-homoserine + CoA-SH
Location: cytosol
Catalysed by: homoserine O-acetyltransferase, homoserine O-acetyltransferase activity (EC 2.3.1.31)
Where:
  homoserine = L-homoserine
  Ac-CoA = acetyl-CoA(4-)
  CoA-SH = coenzyme A(4-)
  homoserine O-acetyltransferase = any of hydrolase (LOC_OS02G47780.1) (Os02g0706900), hydrolase (LOC_OS01G44960.1) (Os01g0636400)
Followed by: step 2

Step 2. O-acetyl-L-homoserine+hydrogen sulfide->L-homocysteine+acetate
O-acetyl-L-homoserine and hydrogen sulfide are combined to form L-homocysteine by enzymatic activity of an unknown gene product.
Inputs: O-acetyl-L-homoserine + H2S
Outputs: LHCYS + CH3COO-
Location: cytosol
Where:
  H2S = hydrosulfide
  LHCYS = L-homocysteine
  CH3COO- = acetic acid

Participating genes (2): Os01g0636400, Os02g0706900

Name of the pathway: Homocysteine biosynthesis
Plant Reactome R-OSA-1119450; GO: obsolete homocysteine biosynthetic process (GO:0071268)

Parent pathway: Amino acid biosynthesis

homocysteine biosynthesis
Developed by Gramene.org